Diethylnitrosamine (part 2 of 7)
Mus musculus, Comparative Toxicogenomics Database, MeSH D004052

- [Diethylnitrosamine co-treated with Phenobarbital] results in decreased expression of ATRNL1 mRNA (PMID 24535843)
- [Diethylnitrosamine co-treated with Phenobarbital] results in increased expression of AURKA mRNA (PMID 24535843)
- RB1 protein inhibits the reaction [Diethylnitrosamine results in increased expression of AURKA mRNA] (PMID 17854601)
- XRCC6 protein inhibits the reaction [Diethylnitrosamine results in increased expression of AURKA mRNA] (PMID 18506893)
- [Diethylnitrosamine co-treated with Phenobarbital] results in increased expression of AVPR1A mRNA (PMID 24535843)
- [Phenobarbital co-treated with Diethylnitrosamine] results in increased expression of AXIN2 mRNA (PMID 33398415)
- [Phenobarbital co-treated with Pregnenolone Carbonitrile co-treated with Diethylnitrosamine] results in increased expression of AXIN2 mRNA (PMID 33398415)
- MET protein inhibits the reaction [Diethylnitrosamine results in increased expression of B2M mRNA] (PMID 17942915)
- MET protein inhibits the reaction [Diethylnitrosamine results in increased expression of B3GAT1 mRNA] (PMID 17942915)
- IKBKB protein inhibits the reaction [Diethylnitrosamine results in decreased expression of BAG3 mRNA] (PMID 18691550)
- MAPK14 protein inhibits the reaction [Diethylnitrosamine results in decreased expression of BAG3 mRNA] (PMID 18691550)
- [Piperonyl Butoxide co-treated with Diethylnitrosamine] affects the methylation of BAG4 gene (PMID 23968726)
- [Piperonyl Butoxide co-treated with Diethylnitrosamine] affects the methylation of BAHD1 gene (PMID 23968726)
- CYP2E1 protein promotes the reaction [Diethylnitrosamine results in increased expression of BAX mRNA] (PMID 18056438)
- maculosin inhibits the reaction [Diethylnitrosamine results in decreased expression of BAX protein] (PMID 34726822)
- Quercetin inhibits the reaction [Diethylnitrosamine results in decreased expression of BAX protein] (PMID 34726822)
- MET protein inhibits the reaction [Diethylnitrosamine results in increased expression of BCKDHB mRNA] (PMID 17942915)
- BCL2 protein inhibits the reaction [TGFA protein results in increased susceptibility to Diethylnitrosamine] (PMID 12000706)
- BCL2 protein results in decreased susceptibility to Diethylnitrosamine (PMID 12000706)
- maculosin inhibits the reaction [Diethylnitrosamine results in increased expression of BCL2 protein] (PMID 34726822)
- Quercetin inhibits the reaction [Diethylnitrosamine results in increased expression of BCL2 protein] (PMID 34726822)
- [Diethylnitrosamine co-treated with kojic acid co-treated with Ascorbic Acid] results in increased expression of BCL2L2 mRNA (PMID 17917374)
- [Piperonyl Butoxide co-treated with Diethylnitrosamine] affects the methylation of BCOR gene (PMID 23968726)
- [Diethylnitrosamine co-treated with Phenobarbital] results in decreased expression of BDH2 mRNA (PMID 24535843)
- Diethylnitrosamine promotes the reaction [Carbon Tetrachloride results in increased expression of BEX1 mRNA] (PMID 23288052)
- [Diethylnitrosamine co-treated with Carbon Tetrachloride] results in decreased expression of BHMT mRNA (PMID 29127188)
- BID protein affects the susceptibility to Diethylnitrosamine (PMID 15904428)
- [Diethylnitrosamine co-treated with Phenobarbital] results in decreased expression of BIK mRNA (PMID 24535843)
- [Diethylnitrosamine co-treated with Phenobarbital] results in increased expression of BIRC5 mRNA (PMID 24535843)
- [Phenobarbital co-treated with Diethylnitrosamine] results in increased expression of BIRC5 mRNA (PMID 33398415)
- [Phenobarbital co-treated with Pregnenolone Carbonitrile co-treated with Diethylnitrosamine] results in increased expression of BIRC5 mRNA (PMID 33398415)
- RB1 protein inhibits the reaction [Diethylnitrosamine results in increased expression of BIRC5 mRNA] (PMID 17854601)
- [3,4,5,3',4'-pentachlorobiphenyl co-treated with 2,4,5,2',4',5'-hexachlorobiphenyl co-treated with Diethylnitrosamine] results in increased expression of BLVRB protein (PMID 23457121)
- [Diethylnitrosamine co-treated with Phenobarbital] results in increased expression of BLVRB mRNA (PMID 24535843)
- [Diethylnitrosamine co-treated with Phenobarbital] results in decreased expression of BMP2 mRNA (PMID 24535843)
- [Diethylnitrosamine co-treated with Phenobarbital] results in decreased expression of BMP5 mRNA (PMID 24535843)
- [Piperonyl Butoxide co-treated with Diethylnitrosamine] affects the methylation of BPIFB4 gene (PMID 23968726)
- RB1 protein inhibits the reaction [Diethylnitrosamine results in increased expression of BRCA1 mRNA] (PMID 17854601)
- RB1 protein inhibits the reaction [Diethylnitrosamine results in increased expression of BRCA2 mRNA] (PMID 17854601)
- MET protein inhibits the reaction [Diethylnitrosamine results in increased expression of BST2 mRNA] (PMID 17942915)
- BTG2 protein results in decreased susceptibility to Diethylnitrosamine (PMID 18393292)
- [Diethylnitrosamine co-treated with Phenobarbital] results in increased expression of BUB1 mRNA (PMID 24535843)
- RB1 protein inhibits the reaction [Diethylnitrosamine results in increased expression of BUB1 mRNA] (PMID 17854601)
- MET protein inhibits the reaction [Diethylnitrosamine results in increased expression of C1QC mRNA] (PMID 17942915)
- [Piperonyl Butoxide co-treated with Diethylnitrosamine] affects the methylation of C1QTNF3 gene (PMID 23968726)
- [Diethylnitrosamine co-treated with Phenobarbital] results in decreased expression of CADPS2 mRNA (PMID 24535843)
- [Diethylnitrosamine co-treated with Phenobarbital] results in increased expression of CALML4 mRNA (PMID 24535843)
- [Piperonyl Butoxide co-treated with Diethylnitrosamine] affects the methylation of CAMK2A gene (PMID 23968726)
- [Piperonyl Butoxide co-treated with Diethylnitrosamine] affects the methylation of CAPG gene (PMID 23968726)
- MET protein inhibits the reaction [Diethylnitrosamine results in increased expression of CAPZA2 mRNA] (PMID 17942915)
- [Diethylnitrosamine co-treated with Phenobarbital] results in increased expression of CAR2 mRNA (PMID 24535843)
- IKBKB protein inhibits the reaction [Diethylnitrosamine results in increased expression of CARD10 mRNA] (PMID 18691550)
- MAPK14 protein inhibits the reaction [Diethylnitrosamine results in increased expression of CARD10 mRNA] (PMID 18691550)
- [Piperonyl Butoxide co-treated with Diethylnitrosamine] affects the methylation of CARS1 gene (PMID 23968726)
- [Piperonyl Butoxide co-treated with Diethylnitrosamine] affects the methylation of CASKIN1 gene (PMID 23968726)
- [Diethylnitrosamine co-treated with Phenobarbital] results in increased expression of CASP1 mRNA (PMID 24535843)
- [Diethylnitrosamine co-treated with Phenobarbital] results in increased expression of CASP12 mRNA (PMID 24535843)
- Cholic Acid inhibits the reaction [Diethylnitrosamine results in increased cleavage of CASP3 protein] (PMID 27151938)
- CLOCK protein promotes the reaction [Diethylnitrosamine results in increased activity of CASP3 protein] (PMID 21167249)
- CYP2E1 protein promotes the reaction [Diethylnitrosamine results in increased expression of CASP3 mRNA] (PMID 18056438)
- Diethylnitrosamine results in increased cleavage of and results in increased activity of CASP3 protein (PMID 19919837)
- eumelanin inhibits the reaction [Diethylnitrosamine results in increased expression of CASP3 protein] (PMID 36113623)
- maculosin inhibits the reaction [Diethylnitrosamine results in decreased expression of CASP3 mRNA] (PMID 34726822)
- maculosin inhibits the reaction [Diethylnitrosamine results in decreased expression of CASP3 protein] (PMID 34726822)
- Quercetin inhibits the reaction [Diethylnitrosamine results in decreased expression of CASP3 mRNA] (PMID 34726822)
- Quercetin inhibits the reaction [Diethylnitrosamine results in decreased expression of CASP3 protein] (PMID 34726822)
- CLOCK protein promotes the reaction [Diethylnitrosamine results in increased activity of CASP7 protein] (PMID 21167249)
- S-allylcysteine inhibits the reaction [Diethylnitrosamine results in decreased activity of CASP8 protein] (PMID 31067004)
- RB1 protein inhibits the reaction [Diethylnitrosamine results in increased expression of CASP8AP2 mRNA] (PMID 17854601)
- MAPK14 protein inhibits the reaction [Diethylnitrosamine results in increased expression of CASP9 mRNA] (PMID 18691550)
- eumelanin inhibits the reaction [Diethylnitrosamine results in decreased abundance of CAT protein] (PMID 36113623)
- Fluorouracil inhibits the reaction [Diethylnitrosamine results in decreased activity of CAT protein] (PMID 27836789)
- [Gold binds to NKCT1 protein, Naja kaouthia] inhibits the reaction [Diethylnitrosamine results in decreased activity of CAT protein] (PMID 27836789)
- indoleacetic acid inhibits the reaction [Diethylnitrosamine results in decreased activity of CAT protein] (PMID 19107877)
- indoleacetic acid inhibits the reaction [Diethylnitrosamine results in decreased expression of CAT mRNA] (PMID 19107877)
- maculosin inhibits the reaction [Diethylnitrosamine results in decreased activity of CAT protein] (PMID 34726822)
- Quercetin inhibits the reaction [Diethylnitrosamine results in decreased activity of CAT protein] (PMID 34726822)
- [Piperonyl Butoxide co-treated with Diethylnitrosamine] affects the methylation of CATSPERG2 gene (PMID 23968726)
- [Piperonyl Butoxide co-treated with Diethylnitrosamine] affects the methylation of CBARP gene (PMID 23968726)
- RB1 protein inhibits the reaction [Diethylnitrosamine results in increased expression of CBX5 mRNA] (PMID 17854601)
- [Diethylnitrosamine co-treated with Phenobarbital] results in increased expression of CCDC120 mRNA (PMID 24535843)
- [Piperonyl Butoxide co-treated with Diethylnitrosamine] affects the methylation of CCDC33 gene (PMID 23968726)
- [Diethylnitrosamine co-treated with kojic acid co-treated with Ascorbic Acid] results in increased expression of CCL21A mRNA (PMID 17917374)
- CCL3 protein affects the reaction [Diethylnitrosamine results in increased expression of MMP9 mRNA] (PMID 16284949)
- CCL3 protein affects the reaction [Diethylnitrosamine results in increased expression of MMP9 protein] (PMID 16284949)
- [Diethylnitrosamine co-treated with kojic acid co-treated with Ascorbic Acid] results in increased expression of CCL3 mRNA (PMID 17917374)
- [Phenobarbital co-treated with Pregnenolone Carbonitrile co-treated with Diethylnitrosamine] results in increased expression of CCN1 mRNA (PMID 33398415)
- [1,4-bis(2-(3,5-dichloropyridyloxy))benzene co-treated with Diethylnitrosamine] results in increased expression of CCN2 mRNA (PMID 21391223)
- [Diethylnitrosamine co-treated with Phenobarbital] results in increased expression of CCN4 mRNA (PMID 24535843)
- RB1 protein inhibits the reaction [Diethylnitrosamine results in increased expression of CCNA2 mRNA] (PMID 17854601)
- RB1 protein inhibits the reaction [Diethylnitrosamine results in increased expression of CCNA2 protein] (PMID 17854601)
- [Diethylnitrosamine co-treated with Phenobarbital] results in increased expression of CCNB1 mRNA (PMID 24535843)
- RB1 protein inhibits the reaction [Diethylnitrosamine results in increased expression of CCNB1 mRNA] (PMID 17854601)
- [Diethylnitrosamine co-treated with Phenobarbital] results in increased expression of CCNB2 mRNA (PMID 24535843)
- RB1 protein inhibits the reaction [Diethylnitrosamine results in increased expression of CCNB2 mRNA] (PMID 17854601)
- [Diethylnitrosamine co-treated with kojic acid co-treated with Ascorbic Acid] results in increased expression of CCNC mRNA (PMID 17917374)
- CTNNB1 protein promotes the reaction [Diethylnitrosamine results in increased expression of CCND1 protein] (PMID 20583210)
- [Diethylnitrosamine co-treated with Cholic Acid] results in increased expression of CCND1 protein (PMID 27151938)
- [Diethylnitrosamine co-treated with Dietary Fats] affects the expression of CCND1 mRNA (PMID 30826251)
- [Diethylnitrosamine co-treated with Dietary Fats] affects the expression of CCND1 protein (PMID 30826251)
- [Diethylnitrosamine co-treated with kojic acid co-treated with Ascorbic Acid] results in increased expression of CCND1 mRNA (PMID 17917374)
- [Diethylnitrosamine co-treated with Piperonyl Butoxide] results in increased expression of CCND1 mRNA (PMID 19690152, 20101389)
- epigallocatechin gallate inhibits the reaction [Diethylnitrosamine results in increased expression of CCND1 mRNA] (PMID 27058323)
- [Fenofibrate co-treated with Diethylnitrosamine] results in increased expression of CCND1 mRNA (PMID 18978307)
- Fosinopril inhibits the reaction [Diethylnitrosamine results in increased expression of CCND1 mRNA] (PMID 29859236)
- IKBKB protein inhibits the reaction [Diethylnitrosamine results in increased expression of CCND1 mRNA] (PMID 18691550)
- Losartan inhibits the reaction [Diethylnitrosamine results in increased expression of CCND1 mRNA] (PMID 29859236)
- MAPK14 protein inhibits the reaction [Diethylnitrosamine results in increased expression of CCND1 mRNA] (PMID 18691550)
- Perindopril inhibits the reaction [Diethylnitrosamine results in increased expression of CCND1 mRNA] (PMID 29859236)
- Sorafenib inhibits the reaction [Diethylnitrosamine results in increased expression of CCND1 mRNA] (PMID 29859236)
- theaflavin inhibits the reaction [Diethylnitrosamine results in increased expression of CCND1 mRNA] (PMID 27058323)
- XRCC6 protein inhibits the reaction [Diethylnitrosamine results in increased expression of CCND1 protein] (PMID 18506893)
- [Diethylnitrosamine co-treated with Dietary Fats] affects the expression of CCNE1 protein (PMID 30826251)
- RB1 protein inhibits the reaction [Diethylnitrosamine results in increased expression of CCNF mRNA] (PMID 17854601)
- CCNG1 protein affects the susceptibility to Diethylnitrosamine (PMID 12668979)
- [Diethylnitrosamine co-treated with kojic acid co-treated with Ascorbic Acid] results in increased expression of CCNG1 mRNA (PMID 17917374)
- MAPK14 protein inhibits the reaction [Diethylnitrosamine results in increased expression of CCNH mRNA] (PMID 18691550)
- CCR1 protein affects the reaction [Diethylnitrosamine results in increased expression of MMP9 mRNA] (PMID 16284949)
- CCR1 protein affects the reaction [Diethylnitrosamine results in increased expression of MMP9 protein] (PMID 16284949)
- [Diethylnitrosamine co-treated with Phenobarbital] results in decreased expression of CD163 mRNA (PMID 24535843)
- [Diethylnitrosamine co-treated with Phenobarbital] results in increased expression of CD2AP mRNA (PMID 24535843)
- [Piperonyl Butoxide co-treated with Diethylnitrosamine] affects the methylation of CD37 gene (PMID 23968726)
- epigallocatechin gallate inhibits the reaction [Diethylnitrosamine results in increased expression of CD44 protein] (PMID 27058323)
- theaflavin inhibits the reaction [Diethylnitrosamine results in increased expression of CD44 protein] (PMID 27058323)
- RB1 protein inhibits the reaction [Diethylnitrosamine results in increased expression of CDC20 mRNA] (PMID 17854601)
- [Diethylnitrosamine co-treated with Phenobarbital] results in increased expression of CDC25B protein (PMID 15082532)
- FOXM1 protein affects the reaction [[Diethylnitrosamine co-treated with Phenobarbital] results in increased expression of CDC25B protein] (PMID 15082532)
- [Diethylnitrosamine co-treated with Phenobarbital] results in increased expression of CDC25C protein (PMID 15082532)
- RB1 protein inhibits the reaction [Diethylnitrosamine results in increased expression of CDC25C mRNA] (PMID 17854601)
- [Piperonyl Butoxide co-treated with Diethylnitrosamine] affects the methylation of CDC34 gene (PMID 23968726)
- [Piperonyl Butoxide co-treated with Diethylnitrosamine] affects the methylation of CDC42BPB gene (PMID 23968726)
- RB1 protein inhibits the reaction [Diethylnitrosamine results in increased expression of CDC45 mRNA] (PMID 17854601)
- RB1 protein inhibits the reaction [Diethylnitrosamine results in increased expression of CDC6 mRNA] (PMID 17854601)
- [Diethylnitrosamine co-treated with Phenobarbital] results in increased expression of CDCA3 mRNA (PMID 24535843)
- RB1 protein inhibits the reaction [Diethylnitrosamine results in increased expression of CDCA3 mRNA] (PMID 17854601)
- RB1 protein inhibits the reaction [Diethylnitrosamine results in increased expression of CDCA5 mRNA] (PMID 17854601)
- RB1 protein inhibits the reaction [Diethylnitrosamine results in increased expression of CDCA7 mRNA] (PMID 17854601)
- [Diethylnitrosamine co-treated with Phenobarbital] results in increased expression of CDCA8 mRNA (PMID 24535843)
- RB1 protein inhibits the reaction [Diethylnitrosamine results in increased expression of CDCA8 mRNA] (PMID 17854601)
- epigallocatechin gallate inhibits the reaction [Diethylnitrosamine results in decreased expression of CDH1 mRNA] (PMID 27058323)
- theaflavin inhibits the reaction [Diethylnitrosamine results in decreased expression of CDH1 mRNA] (PMID 27058323)
- [Diethylnitrosamine co-treated with Phenobarbital] results in increased expression of CDHR2 mRNA (PMID 24535843)
- [Diethylnitrosamine co-treated with Phenobarbital] results in increased expression of CDK1 mRNA (PMID 24535843)
- RB1 protein inhibits the reaction [Diethylnitrosamine results in increased expression of CDK1 mRNA] (PMID 17854601)
- CDKN1B protein inhibits the reaction [[Diethylnitrosamine co-treated with Phenobarbital] results in increased expression of CDK2 protein] (PMID 17620307)
- [Diethylnitrosamine co-treated with Phenobarbital] results in increased expression of CDK2 protein (PMID 17620307)
- RB1 protein inhibits the reaction [Diethylnitrosamine results in increased expression of CDK2 mRNA] (PMID 17854601)
- MET protein inhibits the reaction [Diethylnitrosamine results in increased expression of CDK2AP2 mRNA] (PMID 17942915)
- [Diethylnitrosamine co-treated with Cholic Acid] results in decreased expression of CDKN1A protein (PMID 27151938)
- [Diethylnitrosamine co-treated with kojic acid co-treated with Ascorbic Acid] results in increased expression of CDKN1A mRNA (PMID 17917374)
- RB1 protein promotes the reaction [Diethylnitrosamine results in increased expression of CDKN1A mRNA] (PMID 18282651)
- salvianolic acid B inhibits the reaction [Diethylnitrosamine results in decreased expression of CDKN1A protein] (PMID 33290806)
- salvianolic acid B inhibits the reaction [SMAD3 protein modified form affects the reaction [Diethylnitrosamine results in decreased expression of CDKN1A protein]] (PMID 33290806)
- SMAD3 protein modified form affects the reaction [Diethylnitrosamine results in decreased expression of CDKN1A protein] (PMID 33290806)
- CDKN1B results in decreased susceptibility to [Diethylnitrosamine co-treated with Phenobarbital] (PMID 17620307)
- RB1 protein inhibits the reaction [Diethylnitrosamine results in increased expression of CDKN1C mRNA] (PMID 17854601)
- [Carbon Tetrachloride co-treated with Diethylnitrosamine] results in increased expression of CDKN2A mRNA (PMID 23288052)
- [Diethylnitrosamine co-treated with Phenobarbital] results in increased expression of CDKN2A protein (PMID 15082532)
- IKBKB protein inhibits the reaction [Diethylnitrosamine results in decreased expression of CDKN2B mRNA] (PMID 18691550)
- [Diethylnitrosamine co-treated with Phenobarbital] results in increased expression of CDKN2C mRNA (PMID 24535843)
- RB1 protein promotes the reaction [Diethylnitrosamine results in decreased expression of CDKN2D mRNA] (PMID 18282651)
- [Diethylnitrosamine co-treated with Phenobarbital] results in increased expression of CDKN3 mRNA (PMID 24535843)
- RB1 protein inhibits the reaction [Diethylnitrosamine results in increased expression of CDT1 mRNA] (PMID 17854601)
- RB1 protein inhibits the reaction [Diethylnitrosamine results in increased expression of CENPA mRNA] (PMID 17854601)
- [Diethylnitrosamine co-treated with Phenobarbital] results in increased expression of CENPF mRNA (PMID 24535843)
- [Diethylnitrosamine co-treated with Phenobarbital] results in increased expression of CENPL mRNA (PMID 24535843)
- [Diethylnitrosamine co-treated with Phenobarbital] results in increased expression of CENPP mRNA (PMID 24535843)
- [Diethylnitrosamine co-treated with Phenobarbital] results in increased expression of CEP55 mRNA (PMID 24535843)
- [2,4,5,2',4',5'-hexachlorobiphenyl co-treated with Diethylnitrosamine] results in increased expression of CES1D protein (PMID 23457121)
- [3,4,5,3',4'-pentachlorobiphenyl co-treated with Diethylnitrosamine] results in increased expression of CES1D protein (PMID 23457121)
- [Diethylnitrosamine co-treated with Phenobarbital] results in decreased expression of CES1E mRNA (PMID 24535843)
- [Diethylnitrosamine co-treated with Phenobarbital] results in decreased expression of CES1F mRNA (PMID 24535843)
- [2,4,5,2',4',5'-hexachlorobiphenyl co-treated with Diethylnitrosamine] results in increased expression of CES3A protein (PMID 23457121)
- [Piperonyl Butoxide co-treated with Diethylnitrosamine] affects the methylation of CGN gene (PMID 23968726)
- RB1 protein inhibits the reaction [Diethylnitrosamine results in increased expression of CHAF1B mRNA] (PMID 17854601)
- [Piperonyl Butoxide co-treated with Diethylnitrosamine] affects the methylation of CHAMP1 gene (PMID 23968726)
- RB1 protein inhibits the reaction [Diethylnitrosamine results in increased expression of CHEK1 mRNA] (PMID 17854601)
- [Piperonyl Butoxide co-treated with Diethylnitrosamine] affects the methylation of CHST12 gene (PMID 23968726)
- [Diethylnitrosamine co-treated with kojic acid] results in decreased expression of CHST4 mRNA (PMID 17917374)
- [Diethylnitrosamine co-treated with Phenobarbital] results in increased expression of CIB2 mRNA (PMID 24535843)
- MET protein inhibits the reaction [Diethylnitrosamine results in increased expression of CIB3 mRNA] (PMID 17942915)
- [Diethylnitrosamine co-treated with Phenobarbital] results in decreased expression of CIMAP1B mRNA (PMID 24535843)
- MAPK14 protein inhibits the reaction [Diethylnitrosamine results in increased expression of CITED2 mRNA] (PMID 18691550)
- [Diethylnitrosamine co-treated with Phenobarbital] results in increased expression of CKAP2 mRNA (PMID 24535843)
- RB1 protein inhibits the reaction [Diethylnitrosamine results in increased expression of CKAP2 mRNA] (PMID 17854601)
- RB1 protein inhibits the reaction [Diethylnitrosamine results in increased expression of CKS1B mRNA] (PMID 17854601)
- RB1 protein inhibits the reaction [Diethylnitrosamine results in increased expression of CKS2 mRNA] (PMID 17854601)
- [Piperonyl Butoxide co-treated with Diethylnitrosamine] affects the methylation of CLDN15 gene (PMID 23968726)
- [Diethylnitrosamine co-treated with Phenobarbital] results in decreased expression of CLEC4F mRNA (PMID 24535843)
- CLOCK protein promotes the reaction [Diethylnitrosamine results in increased expression of and results in increased phosphorylation of TRP53 protein] (PMID 21167249)
- CLOCK protein results in increased susceptibility to Diethylnitrosamine (PMID 21167249)
- MET protein inhibits the reaction [Diethylnitrosamine results in increased expression of CLOCK mRNA] (PMID 17942915)
- [Piperonyl Butoxide co-treated with Diethylnitrosamine] affects the expression of and affects the localization of CMTM6 protein (PMID 23968726)
- [Piperonyl Butoxide co-treated with Diethylnitrosamine] affects the methylation of CMTM6 gene (PMID 23968726)
- [Piperonyl Butoxide co-treated with Diethylnitrosamine] affects the methylation of COL26A1 gene (PMID 23968726)
- MET protein inhibits the reaction [Diethylnitrosamine results in increased expression of COL6A1 mRNA] (PMID 17942915)
- [Diethylnitrosamine co-treated with Phenobarbital] results in decreased expression of COLEC10 mRNA (PMID 24535843)
- [Piperonyl Butoxide co-treated with Diethylnitrosamine] affects the methylation of COMMD3 gene (PMID 23968726)
- Diethylnitrosamine results in increased expression of and results in increased activity of CP protein (PMID 19061943)
- Iron inhibits the reaction [Diethylnitrosamine results in increased expression of CP protein] (PMID 19061943)
- MET protein inhibits the reaction [Diethylnitrosamine results in increased expression of CPEB2 mRNA] (PMID 17942915)
- [Diethylnitrosamine co-treated with Phenobarbital] results in decreased expression of CPS1 mRNA (PMID 24535843)
- RB1 protein inhibits the reaction [Diethylnitrosamine results in increased expression of CRABP1 mRNA] (PMID 17854601)
- [Diethylnitrosamine co-treated with Carbon Tetrachloride] results in increased expression of CRP protein (PMID 38798245)
- [Gemcitabine co-treated with olsalazine] inhibits the reaction [[Diethylnitrosamine co-treated with Carbon Tetrachloride] results in increased expression of CRP protein] (PMID 38798245)
- Gemcitabine inhibits the reaction [[Diethylnitrosamine co-treated with Carbon Tetrachloride] results in increased expression of CRP protein] (PMID 38798245)
- [Diethylnitrosamine co-treated with Phenobarbital] results in increased expression of CSAD mRNA (PMID 24535843)
- [Diethylnitrosamine co-treated with Phenobarbital] results in increased expression of CSTB mRNA (PMID 24535843)
- [Diethylnitrosamine co-treated with Phenobarbital] results in decreased expression of CTCFLOS mRNA (PMID 24535843)
- [Diethylnitrosamine co-treated with Carbon Tetrachloride] results in decreased expression of CTH mRNA (PMID 29127188)
- CTNNB1 protein inhibits the reaction [Diethylnitrosamine results in increased expression of MYC protein] (PMID 20583210)
- CTNNB1 protein inhibits the reaction [Diethylnitrosamine results in increased expression of PTGS2 protein] (PMID 20583210)
- CTNNB1 protein inhibits the reaction [Diethylnitrosamine results in increased phosphorylation of GSK3B protein] (PMID 20583210)
- CTNNB1 protein inhibits the reaction [Diethylnitrosamine results in increased phosphorylation of PDK1 protein] (PMID 20583210)
- CTNNB1 protein promotes the reaction [Diethylnitrosamine results in decreased expression of EGFR protein] (PMID 20583210)
- CTNNB1 protein promotes the reaction [Diethylnitrosamine results in decreased expression of HGFAC protein] (PMID 20583210)
